Ethylene Oxide
Rattus norvegicus, Comparative Toxicogenomics Database, MeSH D005027

Ethylene Oxide results in increased expression of protein:
- Apex1, Mpg, Ogg1, Polb (PMID 16051529)

Interactions in context:
- EPHX1 protein affects the metabolism of Ethylene Oxide (PMID 11437638)
